Reaction: 3-Sulfooxyethylsulfonyl-6-methoxyaniline + 4-Amino-5-hydroxy-naphthalene-1-sulfonic acid + 2 NADP(+) = Reactive Red 22 + 2 NADPH
Not balanced or not checked.

The same reaction in each source database:
- SABIO-RK: 2 H+ + 2 NADPH + Reactive Red 22 = 2 NADP+ + 3-Sulfooxyethylsulfonyl-6-methoxyaniline + 4-Amino-5-hydroxy-naphthalene-1-sulfonic acid

Names: azobenzene reductase
EC numbers: 1.7.1.6 (azobenzene reductase)
Source identifiers: SABIO-RK 12764
MetaNetX MNXR131496
